ECM1: innate immunity interactions
Curated in InnateDB. Organism: Homo sapiens.

Phosphorylation of ECM1 by SRPK1 (phosphorylation reaction; SRPK1 as enzyme, ECM1 as enzyme target). protein kinase assay, PMID 23602568